Relations of Homo sapiens ADK in Recon X, through Pathway Commons
The pairs below are inferred automatically from reactions and complexes. Any citations are for those, not for the pair itself.

ADK catalyses a step that follows the step catalysed by AHCY [PMID 970863, 2596825, 12590576, 18769049]; AHCYL2 [PMID 970863]; FASN [PMID 1550832, 8438778]; PNP [PMID 6087295, 9305963]; SLC28A2 [PMID 2159925, 9647364, 12856181, 15917509, 16265592, 17412768 and 2 more]; SLC28A3 [PMID 2159925, 9647364, 12856181, 15917509, 16265592, 17412768 and 2 more]; SLC29A1 [PMID 10722669, 12838422, 14607828]; SLC29A2 [PMID 10722669, 12838422]; SLC29A3 [PMID 2925670, 12838422, 15701636].
ADK catalyses a step that precedes the step catalysed by AACS [PMID 12623130]; ACSL1 [PMID 15292367]; ACSL3 [PMID 15292367]; ACSL4 [PMID 15292367]; AK1 [PMID 211388, 227870, 970863, 2542324, 2999129, 6281270 and 1 more]; AK5 [PMID 970863, 9434148, 10215863]; AK7 [PMID 970863]; ALDH1A3 [PMID 11579996, 11946484]; ALDH3A1 [PMID 11579996, 11946484]; ALDH3B1 [PMID 11579996, 11946484]; ALDH3B2 [PMID 11579996, 11946484]; AMPD1 [PMID 970863, 1400401, 2345176]; AMPD2 [PMID 970863, 1400401, 2345176, 7646062, 15646034]; AMPD3 [PMID 970863, 1400401, 2345176]; BAAT [PMID 11980911]; FASN [PMID 9759482, 14598172, 18406340]; GPD2 [PMID 1924964, 2009071, 2884217, 7341659, 10843999]; LEFTY1 [PMID 438652, 6173037, 10749848, 10884298, 15026425]; OXSM [PMID 9759482, 14598172, 18406340]; PRPS1; PRPS2; PYCR1 [PMID 438652, 6173037, 10749848, 10884298, 15026425]; PYCR2 [PMID 438652, 6173037, 10749848, 10884298, 15026425]; PYCR3 [PMID 438652, 6173037, 10749848, 10884298, 15026425]; SLC27A2.
ADK controls consumption of adenosine [PMID 227870, 970863, 2999129, 6281270, 9843365].
ADK controls production of adenosine 5'-monophosphate.